WNT3A
Type: protein
Organism: Homo sapiens
Identifier: P56704
Protein name: Protein Wnt-3a

Curated causal relations that act on it:
- GPC4 (Glypican-4) up-regulates WNT3A by binding.
  Evidence (PMID 22302992; Homo sapiens): Gpc4 bound to wnt3a and wnt5a which activate the beta-catenin-dependent and -independent pathways, respectively, and colocalized with wnts on the cell surface. Expression of gpc4 enhanced the wnt3a-dependent beta-catenin pathway and the wnt5a-dependent beta-catenin-independent pathway, and knockdown of gpc4 suppressed both pathways
- PORCN (Protein-serine O-palmitoleoyltransferase porcupine) up-regulates the activity of WNT3A by palmitoylation at Ser209 (KCKCHGLsGSCEVKTC).
  Evidence (PMID 20826466; Homo sapiens, HEK-293 cell): And WNT3A binding to WLS requires PORCN-dependent lipid modification of WNT3A at serine 209. Inhibition of vacuolar acidification results in accumulation of the WNT3A-WLS complex both in cells and at the plasma membrane.
- WLS (Protein wntless homolog) up-regulates the activity of WNT3A by relocalization.
  Evidence (PMID 20826466; Homo sapiens, HEK-293 cell): WNT secretion requires its binding to the carrier protein wntless (WLS);
- ERG (Transcriptional regulator ERG) increases the expression of WNT3A by transcriptional regulation.
  Evidence (PMID 23913826; Mus musculus, LNCaP cell): Interestingly, our data showed that ERG drastically induced Wnt ligand gene expression.
- DKK1 (Dickkopf-related protein 1) down-regulates WNT3A (indirect).
  Evidence (PMID 19874086; Homo sapiens; Antagonizes canonical Wnt signaling by inhibiting LRP5/6 interaction with Wnt and by forming a ternary complex with the transmembrane protein KREMEN that promotes internalization of LRP5/6.): It has been shown that both sclerostin and dkk1 act physiologically as downstream molecules of bmp signaling to inhibit canonical wnt signaling and therefore negatively regulate bone mass.
  Evidence (PMID 22298955; Homo sapiens; Antagonizes canonical Wnt signaling by inhibiting LRP5/6 interaction with Wnt and by forming a ternary complex with the transmembrane protein KREMEN that promotes internalization of LRP5/6.): It has been shown that both sclerostin and dkk1 act physiologically as downstream molecules of bmp signaling to inhibit canonical wnt signaling and therefore negatively regulate bone mass.
- SOST (Sclerostin) down-regulates WNT3A (indirect).
  Evidence (PMID 22298955; Homo sapiens; Interacts with LRP4 (via the extracellular domain);the interaction facilitates the Wnt signaling. Interacts with LRP5 (via the first two YWTD-EGF repeat domains);the interaction inhibits Wnt-mediated signaling.): It has been shown that both sclerostin and dkk1 act physiologically as downstream mole-cules of bmp signaling to inhibit canonical wnt sig-naling and therefore negatively regulate bone mass
  Evidence (PMID 19874086; Homo sapiens; Interacts with LRP4 (via the extracellular domain);the interaction facilitates the Wnt signaling. Interacts with LRP5 (via the first two YWTD-EGF repeat domains);the interaction inhibits Wnt-mediated signaling.): It has been shown that both sclerostin and dkk1 act physiologically as downstream mole-cules of bmp signaling to inhibit canonical wnt sig-naling and therefore negatively regulate bone mass
- SOSTDC1 (Sclerostin domain-containing protein 1) down-regulates the activity of WNT3A (indirect).
  Evidence (PMID 21113658; Homo sapiens, MDA-MB-231 cell): In this context, SOSTDC1 leads to decreased cellular proliferation and inhibition of Wnt3a- and BMP-7-induced signaling